Text mining of the figure suggests these Homo sapiens genes: DNMT1, SP1, PKM

Caption: Arsenic exposure induces Sp1 that either interacts with DNMT1 to facilitate miR-199a genes methylation or repress miR-199a genes at the transcriptional level. The miR-199a-5p suppression releases its inhibitory effect on target genes PKM2 and HIF-1α. Additionally, Sp1 can also directly activate PKM2 transcription. PKM2 upregulation by all these pathways results in energy metabolic dysfunction.
Paper: Arsenic-induced metabolic shift triggered by the loss of miR-199a-5p through Sp1-dependent DNA methylation. Jun He, et al. Toxicol Appl Pharmacol. ;378:114606-114606. PMC6788774, F7
Pathway figure: Schematic graph of proposed pathway
